Chorismate biosynthesis in Idiomarina loihiensis (strain ATCC BAA-735 / DSM 15497 / L2-TR)

Class: Metabolic intermediate biosynthesis

Sub-pathway: chorismate from D-erythrose 4-phosphate and phosphoenolpyruvate
Step 2 of 7: 3-dehydroquinate synthase, gene aroB (IL2473), UniProt Q5QV59, EC 4.2.3.4
  7-phospho-2-dehydro-3-deoxy-D-arabino-heptonate = 3-dehydroquinate + phosphate [RHEA:21968]
  Cofactors: Co(2+), Zn(2+), NAD(+)
  Location: Cytoplasm
  Function: Catalyzes the conversion of 3-deoxy-D-arabino-heptulosonate 7-phosphate (DAHP) to dehydroquinate (DHQ).
  Evidence for the pathway: by sequence model
Step 3 of 7: 3-dehydroquinate dehydratase, gene aroQ (IL2284), UniProt Q5QVU2, EC 4.2.1.10
  3-dehydroquinate = 3-dehydroshikimate + H2O [RHEA:21096]
  Evidence for the pathway: by sequence model
Step 4 of 7: Shikimate dehydrogenase (NADP(+)), gene aroE (IL0024), UniProt Q5QXJ3, EC 1.1.1.25
  shikimate + NADP(+) = 3-dehydroshikimate + NADPH + H(+) [RHEA:17737]
  Evidence for the pathway: by sequence model
Step 5 of 7: Shikimate kinase, gene aroK (IL2472), UniProt Q5QV48, EC 2.7.1.71
  shikimate + ATP = 3-phosphoshikimate + ADP + H(+) [RHEA:13121]
  Cofactors: Mg(2+)
  Location: Cytoplasm
  Evidence for the pathway: by sequence model
Step 6 of 7: 3-phosphoshikimate 1-carboxyvinyltransferase, gene aroA (IL1357), UniProt Q5QZ50, EC 2.5.1.19
  3-phosphoshikimate + phosphoenolpyruvate => 5-O-(1-carboxyvinyl)-3-phosphoshikimate + phosphate [RHEA:21256]
  Location: Cytoplasm
  Evidence for the pathway: by sequence model
Step 7 of 7: Chorismate synthase, gene aroC (IL0892), UniProt Q5QW40, EC 4.2.3.5
  5-O-(1-carboxyvinyl)-3-phosphoshikimate = chorismate + phosphate [RHEA:21020]
  Cofactors: FMNH2
  Evidence for the pathway: by sequence model
